7 reactions in ModelSEED biochemistry, ordered through shared intermediates.

1. L-phenylalanine:pyruvate aminotransferase (rxn00491): Pyruvate + L-Phenylalanine <=> L-Alanine + Phenylpyruvate. EC 2.6.1.58; dG'0 -0.1 +/- 0.5 kcal/mol (eQuilibrator)
2. unnamed reaction (rxn46313): H2O + Acetyl-CoA + Phenylpyruvate => CoA + H+ + 2-benzyl-2-hydroxybutanedioate
3. unnamed reaction (rxn48489): 2-benzyl-2-hydroxybutanedioate <=> 3-Benzylmalic acid. dG'0 1.8 +/- 0.2 kcal/mol (eQuilibrator)
4. unnamed reaction (rxn46258): NAD + 3-Benzylmalic acid <=> NADH + H+ + 2-benzyl-3-oxobutanedioate. dG'0 6.4 +/- 0.3 kcal/mol (eQuilibrator)
5. unnamed reaction (rxn42796): H+ + 2-benzyl-3-oxobutanedioate => CO2 + 2-Oxo-4-phenylbutyric acid
6. unnamed reaction (rxn47411): Pyruvate + L-Homophenylalanine <=> L-Alanine + 2-Oxo-4-phenylbutyric acid. dG'0 -1.7 +/- 0.5 kcal/mol (eQuilibrator)
7. unnamed reaction (rxn48224): L-Alanine => Pyruvate + L-Phenylalanine

The MetaCyc pathway above is L-homophenylalanine biosynthesis.
Classes: Other Amino Acid Biosynthesis; Amino Acid Biosynthesis